Levamlodipine
KEGG drug group DG03091

[Members]
* D08941  Levamlodipine malate (USAN)
* D11723  Levamlodipine maleate (USAN)  <US>

[Comment]
* ATC code: C08CA17
